CEP126 (Homo sapiens): relations recorded in Comparative Toxicogenomics Database
Pathway Commons computed the links between genes from records about chemicals. Many just mean that two genes share a chemical or a treatment in the cited papers.

CEP126 has its expression controlled by NOG [PMID 27188386].
CEP126 is affected by 3,4-dichloroaniline [PMID 24172598]; aflatoxin B1 [PMID 27153756]; belinostat [PMID 26272509, 27188386]; bisphenol A [PMID 31601247]; butanal [PMID 26079696]; carbamazepine [PMID 25979313]; diuron [PMID 24172598]; dorsomorphin [PMID 27188386]; entinostat [PMID 27188386]; lead(0) [PMID 28903495]; nickel atom [PMID 24768652, 25583101]; pentanal [PMID 26079696]; sodium arsenite [PMID 34032870]; sunitinib [PMID 31533062]; thimerosal [PMID 27188386]; trichostatin A [PMID 24935251, 26272509, 27188386]; triclosan [PMID 30510588]; valproic acid [PMID 17963808, 19101580, 23179753, 24383497, 25979313, 26272509 and 3 more]; vorinostat [PMID 27188386].